Reaction: H(+) (MNXM1) [side 1] + ADP (MNXM40333) [side 1] + UWM6 (MNXM5330) [side 2] + phosphate (MNXM9) [side 1] = ATP (MNXM3) [side 1] + UWM6 (MNXM5330) [side 1] + H2O (WATER) [side 1]
Mass and charge balanced. Transport between compartments.
Compounds:
- H(+) (MNXM1; mnx:PROTON), H, charge 1, SMILES [H+]
- ADP (MNXM40333; chebi:456216), C10H12N5O10P2, charge -3, SMILES NC1=NC=NC2=C1N=CN2[C@@H]1O[C@H](COP(=O)([O-])OP(=O)([O-])[O-])[C@@H](O)[C@H]1O
- UWM6 (MNXM5330; metacycM:CPD-12949), C19H18O6, charge 0, SMILES C[C@]1(O)CC(=O)[C@@H]2C3=CC4=CC=CC(O)=C4C(O)=C3C(=O)C[C@]2(O)C1
- phosphate (MNXM9; chebi:43474), HO4P, charge -2, SMILES [H]OP(=O)([O-])[O-]
- ATP (MNXM3; chebi:30616), C10H12N5O13P3, charge -4, SMILES NC1=NC=NC2=C1N=CN2[C@@H]1O[C@H](COP(=O)([O-])OP(=O)([O-])OP(=O)([O-])[O-])[C@@H](O)[C@H]1O
- H2O (WATER; mnx:WATER), H2O, charge 0, SMILES [H]O[H]

The same reaction in each source database:
- ModelSEED: H2O [inside] + ATP [inside] + UWM6 [inside] = ADP [inside] + Phosphate [inside] + H+ [inside] + UWM6 [outside]

Names: xenobiotic-transporting ATPase; 3.6.3.44-RXN.ce.metaexp.CPD-12949_CPD-12949; ATP phosphohydrolase (steroid-exporting); ATP phosphohydrolase (xenobiotic-exporting); MDR protein; P-glycoprotein; PDR protein; multidrug-resistance protein; pleiotropic-drug-resistance protein; steroid-transporting ATPase
EC numbers: 3.6.3.44 (Transferred entry: 7.6.2.2)
Source identifiers: ModelSEED rxn18722
MetaNetX MNXR175025
